Pathway figure: Products of the SGOCP
Paper: The complexity of the serine glycine one-carbon pathway in cancer. Miguel Reina-Campos, et al. J Cell Biol. 2020 Jan 6;219(1):e201907022. PMC7039202, F3
Text mining of the figure suggests these Homo sapiens genes: SHMT2, SHMT1, MTHFD2, MTHFD1L, MAT1A, GNMT, NNMT, PEMT, AMD1, DHFR, ARG1, SPTLC1, SRM, SMS, AN

Caption: Products of the SGOCP. (A) Metabolic reactions and upstream regulators that control SAM synthesis. (B) The mitochondrial folate cycle module that contributes to the generation of mature tRNAs for the translation of mitochondrial-coded proteins. (C) Reactions that control sphingolipid synthesis. (D) Polyamine synthesis coupled to the salvage pathway of methionine.
